Pathway: L-histidine degradation into L-glutamate
Organism: Methylobacterium nodulans (strain LMG 21967 / CNCM I-2342 / ORS 2060)

Class: Amino-acid degradation

Sub-pathway: N-formimidoyl-L-glutamate from L-histidine
Step 1 of 3: Histidine ammonia-lyase, gene hutH (Mnod_1038), UniProt B8II08, EC 4.3.1.3
  L-histidine = trans-urocanate + NH4(+) [RHEA:21232]
  Location: Cytoplasm
  Evidence for the pathway: by sequence model
Step 2 of 3: Urocanate hydratase, gene hutU (Mnod_1036), UniProt B8II06, EC 4.2.1.49
  4-imidazolone-5-propanoate = trans-urocanate + H2O [RHEA:13101]
  Cofactors: NAD(+)
  Location: Cytoplasm
  Evidence for the pathway: by sequence model
Step 3 of 3: Imidazolonepropionase, gene hutI (Mnod_1039), UniProt B8II09, EC 3.5.2.7
  4-imidazolone-5-propanoate + H2O = N-formimidoyl-L-glutamate [RHEA:23660]
  Cofactors: Zn(2+), Fe(3+)
  Location: Cytoplasm
  Evidence for the pathway: by sequence model
